Pathway figure: Factors implicated in manifestation of disease during drug treatment
Paper: Elucidating mechanistic insights into drug action for atopic dermatitis: a systems biology approach. Indhupriya Subramanian, et al. BMC Dermatol. 2018;18:3. PMC5803917, F6
Text mining of the figure suggests these Homo sapiens genes: PRKCD, PRKCB, PC, PTK2, CRK, SOCS3, RB1, PXN, FEA
Text mining of the figure suggests these Mus musculus genes: Prkcd, Prkcb, pc, Ptk2, Prn, Crk, Socs3, Rb1, Pxn

Caption: Factors implicated in manifestation of disease during drug treatment. (a) EDN1 mediated; (b) SOCS3 mediated. Important genes/proteins in the pathway are labelled for clarity
